MNXR159658: Monogalactosyldiacylglycerol synthase(20:5(5Z,8Z,11Z,14Z,17Z)/16:1(9Z))

Reaction: 1,2-Diacyl-sn-glycerol(20:5(5Z,8Z,11Z,14Z,17Z)/16:1(9Z)) + UDP-alpha-D-galactose = 1,2-Diacyl-3-O-galactosyl-sn-glycerol(20:5(5Z,8Z,11Z,14Z,17Z)/16:1(9Z)) + UDP
Not balanced or not checked.
Compounds:
- 1,2-Diacyl-sn-glycerol(20:5(5Z,8Z,11Z,14Z,17Z)/16:1(9Z)) (MNXM1091564; biggM:12dgr205n31619Z)
- UDP-alpha-D-galactose (MNXM1104754; chebi:66914), C15H22N2O17P2, charge -2, SMILES O=C1C=CN([C@@H]2O[C@H](COP(=O)([O-])OP(=O)([O-])O[C@H]3O[C@H](CO)[C@H](O)[C@H](O)[C@H]3O)[C@@H](O)[C@H]2O)C(=O)N1
- 1,2-Diacyl-3-O-galactosyl-sn-glycerol(20:5(5Z,8Z,11Z,14Z,17Z)/16:1(9Z)) (MNXM1093378; biggM:mgdg205n31619Z)
- UDP (MNXM1102128; chebi:58223), C9H11N2O12P2, charge -3, SMILES O=C1C=CN([C@@H]2O[C@H](COP(=O)([O-])OP(=O)([O-])[O-])[C@@H](O)[C@H]2O)C(=O)N1

The same reaction in each source database:
- BiGG MGDGS_EPA_HDE_c (Monogalactosyldiacylglycerol synthase(20:5(5Z,8Z,11Z,14Z,17Z)/16:1(9Z))): H+ + UDP C9H11N2O12P2 + 1,2-Diacyl-3-O-galactosyl-sn-glycerol(20:5(5Z,8Z,11Z,14Z,17Z)/16:1(9Z)) = UDPgalactose + 1,2-Diacyl-sn-glycerol(20:5(5Z,8Z,11Z,14Z,17Z)/16:1(9Z))
- BiGG MGDGS_EPA_HDE_h (Monogalactosyldiacylglycerol synthase(20:5(5Z,8Z,11Z,14Z,17Z)/16:1(9Z))): H+ + UDP C9H11N2O12P2 + 1,2-Diacyl-3-O-galactosyl-sn-glycerol(20:5(5Z,8Z,11Z,14Z,17Z)/16:1(9Z)) = UDPgalactose + 1,2-Diacyl-sn-glycerol(20:5(5Z,8Z,11Z,14Z,17Z)/16:1(9Z))
